(20S)-protopanaxadiol (cpd40655) in ModelSEED biochemistry

formula C30H52O3, charge 0; SMILES CC(C)=CCCC(C)(O)[C@H]1CC[C@]2(C)[C@@H]1[C@H](O)C[C@@H]1[C@@]3(C)CC[C@H](O)C(C)(C)[C@@H]3CC[C@]12C; InChIKey PYXFVCFISTUSOO-HKUCOEKDSA-N

Synonyms: 20(S)-APPD; 20-Epiprotopanaxadiol; 24-dammarene-3beta,12beta,20S-triol; dammar-24-ene-3beta,12beta,20-triol; dammar-24-ene-3beta,12beta,20S-triol

ChEBI 75950

Formed in:
- O2 + Dammarenediol II + reduced [NADPH--hemoprotein reductase] <=> H2O + H+ + (20S)-protopanaxadiol + oxidized [NADPH--hemoprotein reductase] (rxn50837)
- 2 H2O + 20(S)-ginsenoside Rg3 => 2 D-Glucose + (20S)-protopanaxadiol (rxn51238)
Consumed in:
- O2 + (20S)-protopanaxadiol + reduced [NADPH--hemoprotein reductase] <=> H2O + H+ + (20S)-protopanaxatriol + oxidized [NADPH--hemoprotein reductase] (rxn49469)
- UDP-glucose + (20S)-protopanaxadiol <=> UDP + H+ + (20S)-ginsenoside C-K (rxn54383)
- UDP-glucose + (20S)-protopanaxadiol <=> UDP + H+ + (20S)-ginsenoside Rh2 (rxn54387)